# mitochondrial transcription factor 1
KEGG ortholog K15267
Symbol: MTEF1

[Functional classification]
- KEGG Orthology (KO) > Brite Hierarchies > Protein families: genetic information processing > Ribosome biogenesis
- Ribosome biogenesis > Eukaryotic type > Other ribosome biogenesis factors

[Genes in model organisms]
- Saccharomyces cerevisiae (budding yeast): MTF1
- Schizosaccharomyces pombe (fission yeast): mtf1

[References]
- Schubot FD et al. Crystal structure of the transcription factor sc-mtTFB offers insights into mitochondrial transcription. Protein Sci 10:1980-8 (2001) doi:10.1110/ps.11201
- Jiang H et al. Identification and characterization of the mitochondrial RNA polymerase and transcription factor in the fission yeast Schizosaccharomyces pombe. Nucleic Acids Res 39:5119-30 (2011) doi:10.1093/nar/gkr103
